# Cascaroside B
KEGG compound C16799

## Properties
  Formula: C27H32O14
  Exact mass: 580.1792
  Mol weight: 580.53

## Classification
  Lipids > PK  Polyketides > PK13 Aromatic polyketides > PK1304 Anthracenes and phenanthrenes
  Phytochemical compounds > Polyketides > Anthraquinones > Anthrone type

## Cross-references
  CAS: 53861-34-0
  PubChem: 96023323
  ChEBI: 80736
  KNApSAcK: C00036884
  J-GLOBAL: J562.269G
